MNXR124581: carbonyl reductase (NADPH)

Reaction: doxorubicinol + NADP(+) = doxorubicin + NADPH
Mass and charge balanced.
EC numbers: 1.1.1; 1.1.1.184 (carbonyl reductase (NADPH)); 1.1.1.2 (alcohol dehydrogenase (NADP(+)))

The same reaction in each source database:
- SABIO-RK 12036: H+ + NADPH + Adriamycin = NADP+ + Doxorubicinol
